Cilium organization enabled by epcam Drer
Organism: Danio rerio
Type: Gene Ontology causal activity model
Gene products: epcam

Activities:
1. activity of epcam [PMID 33693707]
   is causally upstream of or within cilium organization [PMID 33693707]

2. activity of epcam [PMID 33693707]
   is causally upstream of or within otolith formation [PMID 33693707]